MNXR188517: Nicotinamide N methyltransferase

Reaction: S-adenosyl-L-homocysteine + 1-methylnicotinamide = S-adenosyl-L-methionine + nicotinamide
Mass and charge balanced.
Compounds:
- S-adenosyl-L-homocysteine (MNXM1102167; chebi:57856), C14H20N6O5S, charge 0, SMILES NC1=NC=NC2=C1N=CN2[C@@H]1O[C@H](CSCC[C@H]([NH3+])C(=O)[O-])[C@@H](O)[C@H]1O
- 1-methylnicotinamide (MNXM2172; chebi:16797), C7H9N2O, charge 1, SMILES C[N+]1=CC=CC(C(N)=O)=C1
- S-adenosyl-L-methionine (MNXM1363767; chebi:59789), C15H23N6O5S, charge 1, SMILES C[S+](CC[C@H]([NH3+])C(=O)[O-])C[C@H]1O[C@@H](N2C=NC3=C2N=CN=C3N)[C@H](O)[C@@H]1O
- nicotinamide (MNXM216; chebi:17154), C6H6N2O, charge 0, SMILES NC(=O)C1=CC=CN=C1
EC numbers: 2.1.1.1 (nicotinamide N-methyltransferase)

The same reaction in each source database:
- BiGG NNMT (Nicotinamide N methyltransferase): S-Adenosyl-L-homocysteine + 1 Methylnicotinamide C7H9N2O = S-Adenosyl-L-methionine + Nicotinamide
- KEGG R01269 (S-adenosyl-L-methionine:nicotinamide N-methyltransferase): S-Adenosyl-L-methionine + Nicotinamide + H+ <=> S-Adenosyl-L-homocysteine + 1-Methylnicotinamide
- MetaCyc NICOTINAMIDE-N-METHYLTRANSFERASE-RXN: S-adenosyl-L-methionine + nicotinamide => S-adenosyl-L-homocysteine + 1-methylnicotinamide
- Rhea 23884: nicotinamide + S-adenosyl-L-methionine = 1-methylnicotinamide + S-adenosyl-L-homocysteine
- ModelSEED rxn00939 (S-Adenosyl-L-methionine:nicotinamide N-methyltransferase; Nicotinamide N-methyltransferase; R01269; S-adenosyl-L-methionine:nicotinamide N-methyltransferase; nicotinamide N-methyltransferase; nicotinamide methyltransferase): S-Adenosyl-L-methionine + Nicotinamide = S-Adenosyl-homocysteine + 1-Methylnicotinamide
- VMH NNMT: S-Adenosyl-L-methionine + Nicotinamide => 1-methylnicotinamide + S-Adenosyl-L-homocysteine
